MNXR120435: methyl-branched lipid omega-hydroxylase

Reaction: (2E,6E)-omega-hydroxy-farnesol (MNXM146676) + 2 an oxidized ferredoxin [iron-sulfur] cluster (MNXM178) + H2O (WATER) = 2 a reduced ferredoxin [iron-sulfur] cluster (MNXM169) + 2 H(+) (MNXM1) + (2E,6E)-farnesol (MNXM727075) + O2 (MNXM735438)
Mass and charge balanced.
Compounds:
- (2E,6E)-omega-hydroxy-farnesol (MNXM146676; chebi:83951), C15H26O2, charge 0, SMILES C/C(=C\CC/C(C)=C/CC/C(C)=C/CO)CO
- an oxidized ferredoxin [iron-sulfur] cluster (MNXM178; metacycM:Oxidized-ferredoxins), Fe2S2*8, charge 2, SMILES [*][*][Fe+3]1([*][*])[S-2][Fe+3]([*][*])([*][*])[S-2]1
- H2O (WATER; mnx:WATER), H2O, charge 0, SMILES [H]O[H]
- a reduced ferredoxin [iron-sulfur] cluster (MNXM169; metacycM:Reduced-ferredoxins), Fe2S2*8, charge 1, SMILES [*][*][Fe+2]1([*][*])[S-2][Fe+3]([*][*])([*][*])[S-2]1
- H(+) (MNXM1; mnx:PROTON), H, charge 1, SMILES [H+]
- (2E,6E)-farnesol (MNXM727075; chebi:16619), C15H26O, charge 0, SMILES CC(C)=CCC/C(C)=C/CC/C(C)=C/CO
- O2 (MNXM735438; chebi:15379), O2, charge 0, SMILES O=O
EC numbers: 1.14.15.14 (methyl-branched lipid omega-hydroxylase)

The same reaction in each source database:
- MetaCyc RXN-16849: (2E,6E)-farnesol + 2 a reduced ferredoxin [iron-sulfur] cluster + dioxygen + 2 H+ => (2E,6E,10E)-2,6,10-trimethyldodeca-2,6,10-triene-1,12-diol + H2O + 2 an oxidized ferredoxin [iron-sulfur] cluster
